Curated chemical-gene interactions, Comparative Toxicogenomics Database
Organism: Homo sapiens

Effects on cell and tissue processes:
- [aristolochic acid I affects cellular metabolic process] which results in increased abundance of the compound, in Kidney, Cell Line (PMID 33212167)

Compound: maltotetraose (MeSH C009819)
